Regulon: ScrR regulon
Species: Tolumonas auensis DSM 9187
Database: RegPrecise 3
Biological process: Sucrose utilization
Effector: Sucrose-6-phosphate
Regulator family: LacI
Regulator locus tag: Tola_0813
Regulog: ScrR - Psychromonadaceae/Aeromonadales
Regulator type: Transcription factor
Regulation mode: repressor
Size: 3 genes in 1 operons
Method: comparative genomics reconstruction; positions are relative to the first gene's start codon

Regulated operons:
Operon scrA-scrB-scrR
  Sites: TTGCTAAAACGGTTTAGCGA at -330 (score 6.1); TAGCTAAACCGTTTTAGTAA at -299 (score 6.3)
  scrA (Tola_0815): PTS system, sucrose-specific IIB component (EC 2.7.1.69) / PTS system, sucrose-specific IIC component (EC 2.7.1.69)
  scrB (Tola_0814): Sucrose-6-phosphate hydrolase (EC 3.2.1.26)
  scrR (Tola_0813): Sucrose operon repressor ScrR, LacI family
